MNXR183258: UDP-D-GlcNAc:O-L-fucosylpeptide 3-beta-N-acetyl-D-glucosaminyltransferase

Reaction: UDP + (GlcNAc)1(LFuc)1(Ser/Thr)1 = UDP-N-acetyl-alpha-D-glucosamine + (LFuc)1(Ser/Thr)1
Not balanced or not checked.
Compounds:
- UDP (MNXM1102128; chebi:58223), C9H11N2O12P2, charge -3, SMILES O=C1C=CN([C@@H]2O[C@H](COP(=O)([O-])OP(=O)([O-])[O-])[C@@H](O)[C@H]2O)C(=O)N1
- (GlcNAc)1(LFuc)1(Ser/Thr)1 (MNXM174067; seedM:cpd21739)
- UDP-N-acetyl-alpha-D-glucosamine (MNXM1104529; chebi:57705), C17H25N3O17P2, charge -2, SMILES CC(=O)N[C@H]1[C@@H](OP(=O)([O-])OP(=O)([O-])OC[C@H]2O[C@@H](N3C=CC(=O)NC3=O)[C@H](O)[C@@H]2O)O[C@H](CO)[C@@H](O)[C@@H]1O
- (LFuc)1(Ser/Thr)1 (MNXM174096; seedM:cpd21738)

The same reaction in each source database:
- ModelSEED rxn39937 (UDP-D-GlcNAc:O-L-fucosylpeptide 3-beta-N-acetyl-D-glucosaminyltransferase): UDP-N-acetylglucosamine + (LFuc)1(Ser/Thr)1 = UDP + (GlcNAc)1(LFuc)1(Ser/Thr)1
